Riboflavin biosynthesis in Afipia carboxidovorans (strain ATCC 49405 / DSM 1227 / KCTC 32145 / OM5) (Oligotropha carboxidovorans)

Class: Cofactor biosynthesis

Sub-pathway: riboflavin from 2-hydroxy-3-oxobutyl phosphate and 5-amino-6-(D-ribitylamino)uracil
Step 1 of 2: 6,7-dimethyl-8-ribityllumazine synthase, gene ribH (OCAR_5864), UniProt B6JGI3, EC 2.5.1.78
  (2S)-2-hydroxy-3-oxobutyl phosphate + 5-amino-6-(D-ribitylamino)uracil = 6,7-dimethyl-8-(1-D-ribityl)lumazine + phosphate + 2 H2O + H(+) [RHEA:26152]
  Evidence for the pathway: by sequence model
